Captan
Cricetulus griseus, Comparative Toxicogenomics Database, MeSH D002215

Captan results in increased mutagenesis of gene:
- HPRT1 (PMID 7274179)

Interactions in context:
- [Captan results in increased mutagenesis of HPRT1 gene] which results in decreased susceptibility to Thioguanine (PMID 7274179)
